HTR4 (Homo sapiens): relations recorded in PathBank
Pathway Commons derived these pairs by rule from the database's reactions. Any PMIDs belong to those reactions, and may not test the pair.

HTR4 catalyses a step that precedes the step catalysed by AANAT; IDO1; INMT; KMO.